Pathway figure: Integrated mechanism of the intracellular and extracellular consequences of HIV infection that control cholesterol homeostasis in human macrophages
Paper: Plasma cholesterol efflux capacity from human THP-1 macrophages is reduced in HIV-infected patients: impact of HAART. Petra El Khoury, et al. J Lipid Res. 2015 Mar;56(3):692-702. PMC4340316, F5

Caption: Integrated mechanism of the intracellular and extracellular consequences of HIV infection that control cholesterol homeostasis in human macrophages. HIV penetrates into macrophages through a direct interaction with CCR5 and CXCR4 receptors. It has been formerly demonstrated that HIV-specific protein Nef binds to ABCA1 and inhibits its efflux functions in human macrophages (). Thus, by reducing cholesterol efflux through ABCA1 toward circulating lipid-poor/lipid-free apoAI and to small HDL3 subspecies, HIV infection potentially alters plasma cholesterol efflux capacity from human macrophages. In parallel, following HIV infection, major structural and functional modifications in plasma lipoproteins occur resulting in a reduction of the capacity of HDL particles to stimulate cholesterol efflux through the ABCA1 pathway. Taken together those effects of HIV infection on human macrophage homeostasis might significantly increase the risk of cardiovascular disease and favor the progression of atherosclerosis in HIV-infected patients. Increasing the capacity of plasma to stimulate cholesterol efflux via ABCA1, the major macrophage cholesterol transporter, is an interesting approach to reduce cardiovascular risk in this population. HAART restores HDL-mediated cholesterol efflux from macrophages either directly by acting on its metabolism or indirectly by suppressing viral charge and thus eliminating HIV adverse effects on HDL functionality.
